Equation: S-(4-bromophenyl)-L-cysteine + 2-oxoglutarate = 3-((4-bromophenyl)sulfanyl)-2-oxopropanoate + L-glutamate
Left side:
- S-(4-bromophenyl)-L-cysteine [S-(4-bromophenyl)-L-cysteine zwitterion]: CHEBI:58257; formula C9H10BrNO2S, charge 0; SMILES [NH3+][C@@H](CSc1ccc(Br)cc1)C(=O)[O-]
- 2-oxoglutarate [2-oxoglutarate(2−)]: CHEBI:16810; formula C5H4O5, charge -2; SMILES O=C([O-])CCC(=O)C(=O)[O-]
Right side:
- 3-((4-bromophenyl)sulfanyl)-2-oxopropanoate [(4-bromophenylsulfanyl)pyruvate]: CHEBI:17468; formula C9H6BrO3S, charge -1; SMILES O=C([O-])C(=O)CSc1ccc(Br)cc1
- L-glutamate [L-glutamate(1−)]: CHEBI:29985; formula C5H8NO4, charge -1; SMILES [NH3+][C@@H](CCC(=O)[O-])C(=O)[O-]
Reaction SMILES (left to right): [NH3+][C@@H](CSC1=CC=C(Br)C=C1)C(=O)[O-].O=C([O-])CCC(=O)C(=O)[O-]>>O=C([O-])C(=O)CSC1=CC=C(Br)C=C1.[NH3+][C@@H](CCC(=O)[O-])C(=O)[O-]
Status: approved, chemically balanced.

Literature: PMID:2852419

Enzyme classification: EC 2.6.1.75, cysteine-conjugate transaminase
Gene Ontology function: GO:0047802 cysteine-conjugate:2-oxoglutarate transaminase activity
Cross-references: MetaCyc CYSTEINE-CONJUGATE-TRANSAMINASE-RXN; KEGG R04338
Rhea entry RHEA:13485.
